Pathway figure: NLK/SRF/ELK Pathway
Paper: NLK is required for Ras/ERK/SRF/ELK signaling to tune skeletal muscle development by phosphorylating SRF and antagonizing the SRF/MKL pathway. Shang-Ze Li, et al. Cell Death Discov. 2022;8:4. PMC8748963, F9
Candidate Homo sapiens genes, from OCR of the figure and alias matching: RHO, SRF, VCL, NLK, EGR1

Caption: Work model of NLK regulating the balance between SRF/ELK and SRF/MKL through phosphorylating SRF.
